Pathway figure: Caenorhabditis elegans microRNAs of the let-7 family act in innate immune response circuits and confer robust developmental timing against pathogen stress
Paper: Caenorhabditis elegans microRNAs of the let-7 family act in innate immune response circuits and confer robust developmental timing against pathogen stress. Zhiji Ren, et al. Proc Natl Acad Sci U S A. 2015 May 5;112(18):E2366-E2375. PMC4426397, F8
Text mining of the figure suggests these Caenorhabditis elegans genes: tir-1, nsy-1, hbl-1, sek-1, mir-48, let-7, lin-41, pmk-1, atf-7

Caption: Model. (A) Model for the regulation of developmental timing by P. aeruginosa and the p38 MAPK pathway in C. elegans. (B) Model for the roles of heterochronic genes in pathogen resistance on P. aeruginosa. *Predicated targets of let-7-Fam miRNAs in the p38 MAPK pathway. X represents other possible pathways that are regulated by let-7 to promote pathogen resistance on P. aeruginosa. The dotted line indicates proposed regulatory interactions not yet tested experimentally.
